Pathway: AMP biosynthesis via salvage pathway
Organism: Rattus norvegicus (Rat)

Class: Purine metabolism

Sub-pathway: AMP from adenine
Step 1 of 1: Adenine phosphoribosyltransferase, gene Aprt, UniProt P36972, EC 2.4.2.7
  AMP + diphosphate = 5-phospho-alpha-D-ribose 1-diphosphate + adenine [RHEA:16609]
  Location: Cytoplasm
  Function: Catalyzes a salvage reaction resulting in the formation of AMP, that is energically less costly than de novo synthesis.
  Evidence for the pathway: by similarity

Sub-pathway: AMP from adenosine
Step 1 of 1: Adenosine kinase, gene Adk, UniProt Q64640, EC 2.7.1.20, 2.7.1.-
  adenosine + ATP => AMP + ADP + H(+) [RHEA:20824] PMID:9070863
  N(6)-methyladenosine + ATP => N(6)-methyl-AMP + ADP + H(+) [RHEA:86211]
  N(6),N(6)-dimethyladenosine + ATP => N(6),N(6)-dimethyl-AMP + ADP + H(+) [RHEA:86215]
  N(6)-(dimethylallyl)adenosine + ATP => N(6)-(dimethylallyl)adenosine 5'-phosphate + ADP + H(+) [RHEA:86219]
  Cofactors: Mg(2+)
  Location: Nucleus
  Evidence for the pathway: curator inference (PMID:9070863)
